Pathway: L-lysine biosynthesis via DAP pathway
Organism: Streptococcus pneumoniae (strain ATCC 700669 / Spain 23F-1)

Class: Amino-acid biosynthesis

Sub-pathway: (S)-tetrahydrodipicolinate from L-aspartate
Step 3 of 4: 4-hydroxy-tetrahydrodipicolinate synthase, gene dapA (SPN23F09390), UniProt B8ZPG7, EC 4.3.3.7
  L-aspartate 4-semialdehyde + pyruvate = (2S,4S)-4-hydroxy-2,3,4,5-tetrahydrodipicolinate + H2O + H(+) [RHEA:34171]
  Location: Cytoplasm
  Function: Catalyzes the condensation of (S)-aspartate-beta-semialdehyde [(S)-ASA] and pyruvate to 4-hydroxy-tetrahydrodipicolinate (HTPA).
  Evidence for the pathway: by sequence model
Step 4 of 4: 4-hydroxy-tetrahydrodipicolinate reductase, gene dapB (SPN23F15220), UniProt B8ZLL9, EC 1.17.1.8
  (S)-2,3,4,5-tetrahydrodipicolinate + NAD(+) + H2O = (2S,4S)-4-hydroxy-2,3,4,5-tetrahydrodipicolinate + NADH + H(+) [RHEA:35323]
  (S)-2,3,4,5-tetrahydrodipicolinate + NADP(+) + H2O = (2S,4S)-4-hydroxy-2,3,4,5-tetrahydrodipicolinate + NADPH + H(+) [RHEA:35331]
  Location: Cytoplasm
  Function: Catalyzes the conversion of 4-hydroxy-tetrahydrodipicolinate (HTPA) to tetrahydrodipicolinate.
  Evidence for the pathway: by sequence model

Sub-pathway: LL-2,6-diaminopimelate from (S)-tetrahydrodipicolinate (acetylase route)
Step 1 of 3: 2,3,4,5-tetrahydropyridine-2,6-dicarboxylate N-acetyltransferase, gene dapH (SPN23F21210), UniProt B8ZPL9, EC 2.3.1.89
  (S)-2,3,4,5-tetrahydrodipicolinate + acetyl-CoA + H2O = L-2-acetamido-6-oxoheptanedioate + CoA [RHEA:13085]
  Evidence for the pathway: by sequence model
Step 3 of 3: N-acetyldiaminopimelate deacetylase, gene SPN23F21200, UniProt B8ZPL8, EC 3.5.1.47
  N-acetyl-(2S,6S)-2,6-diaminopimelate + H2O = (2S,6S)-2,6-diaminopimelate + acetate [RHEA:20405]
  Function: Catalyzes the conversion of N-acetyl-diaminopimelate to diaminopimelate and acetate.
  Evidence for the pathway: by sequence model
